EC 1.5.3.25: fructosyl amine oxidase (glucosone-forming) (BRENDA) (part 2 of 2)

Yoshida, N.; Takatsuka, K.; Katsuragi, T.; Tani, Y. Occurrence of fructosyl-amino acid oxidase-reactive compounds in fungal cells (2005), Biosci. Biotechnol. Biochem., 69, 258-260 .
Organisms: Aspergillus terreus
Protein: faoA (Q92204)
Substrates and products: fructosyl L-valine + O2 + H2O -> glucosone + L-valine + H2O2; Nalpha-fructosyl L-lysine + O2 + H2O -> glucosone + L-lysine + H2O2; Nepsilon-fructosyl L-lysine + O2 + H2O -> glucosone + L-lysine + H2O2; Nepsilon-fructosyl poly-L-lysine + O2 + H2O -> glucosone + poly-L-lysine + H2O2 (poor substrate)
Names used: GAOA

Atanasova, A.; Handzhiyski, Y.; Sredovska-Bozhinov, A.; Popova, E.; Odjakova, M.; Datsenko, K.; Wanner, B.; Ivanov, I.; Mironova, R. Substrate specificity of the Escherichia coli FRLB amadoriase (2014), Biotechnol. Biotechnol. Equip., 26, 140-145 .
Organisms: Escherichia coli
Protein: frlB (P0AC00)
Substrates and products: glucose 6-phosphate + alpha-Boc-L-lysine + ? <=> fructosyl-6-phosphate alpha-Boc-L-lysine + ?; glucose 6-phosphate + glycine + ? <=> fructosyl-6-phosphate glycine + ?; glucose 6-phosphate + L-histidine + ? <=> fructosyl-6-phosphate L-histidine + ?; glucose 6-phosphate + L-lysine + ? <=> fructosyl-6-phosphate L-lysine + ?; glucose 6-phosphate + poly-L-lysine + ? <=> fructosyl-6-phosphate poly-L-lysine + ?; FrlB amadoriase is capable of catalyzing in the reverse reaction the formation of Amadori products on a number of free amino acids and on polypeptides as well
Subunits: x * 39000, SDS-PAGE
Cloning: expression in Escherichia coli
Names used: FrlB

Miura, S.; Ferri, S.; Tsugawa, W.; Kim, S.; Sode, K. Active site analysis of fructosyl amine oxidase using homology modeling and site-directed mutagenesis (2006), Biotechnol. Lett., 28, 1895-1900 .
Organisms: Pichia sp. N1-1
Protein: FAOD (Q3L8U0)
Substrates and products: fructosyl L-valine + O2 + H2O -> glucosone + L-valine + H2O2; Nepsilon-fructosyl-L-lysine + O2 + H2O -> glucosone + L-lysine + H2O2
KM: 2.8 mM for fructosyl L-valine (mutant N47A, pH 7, 25°C); 3 mM for fructosyl L-valine (mutant N354A, pH 7, 25°C); 5.4 mM for fructosyl L-valine (mutant F356A, pH 7, 25°C); 5.4 mM for fructosyl L-valine (mutant N44A, pH 7, 25°C); 5.6 mM for fructosyl L-valine (wild-type, pH 7, 25°C); 10 mM for Nepsilon-fructosyl-L-lysine (wild-type, pH 7, 25°C); 63 mM for Nepsilon-fructosyl-L-lysine (mutant N354A, pH 7, 25°C)
Variants: C324A (mutation of putative active site residue, no residual activity with fructosyl L-valine); F356A (mutation of putative active site residue, 18% of wild-type activity with fructosyl L-valine); K357A (mutation of putative active site residue, 2% of wild-type activity with fructosyl L-valine); K48A (mutation of putative active site residue, no residual activity with fructosyl L-valine); N354A (substitution has no effect on the Vmax/Km value for fructosyl valine, but the Vmax/Km1 value for fructosyl-epsilonN-lysine is decreased 3fold); N44A (mutation of putative active site residue, 4% of wild-type activity with fructosyl L-valine); N47A (mutation of putative active site residue, 10% of wild-type activity with fructosyl L-valine)
Crystal structure: homology modeling of structure. Asn354 plays an important role in substrate recognition and can be substituted in order to change substrate specificity while maintaining high catalytic activity
Cloning: expression in Escherichia coli

Yoshida, N.; Akazawa, S.; Kuwahara, A.; Katsuragi, T.; Tani, Y. Fructosyl-amino acid oxidases of Aspergillus oryzae are induced by the reaction product, glucosone (2005), FEMS Microbiol. Lett., 248, 141-145 .
Organisms: Aspergillus oryzae
Protein: FAOAo2 (Q60G78), FAOAo1 (Q60G79) (FAOAo2 (Q60G78): isoform FAOAo2; FAOAo1 (Q60G79): isoform FAOAo1)
Expression: up-regulated (expression of isoform AoFAO1 by fructosyl L-valine depends on the expression of AoFAO2. Both genes are also induced by reaction product, glucosone)
Names used: FAOAo1; FAOAo2

Capuano, E.; Fedele, F.; Mennella, C.; Visciano, M.; Napolitano, A.; Lanzuise, S.; Ruocco, M.; Lorito, M.; del Castillo, M.D.; Fogliano, V. Studies on the effect of amadoriase from Aspergillus fumigatus on peptide and protein glycation in vitro (2007), J. Agric. Food Chem., 55, 4189-4195 .
Organisms: Aspergillus fumigatus
Substrates and products: deoxy-D-fructosyl-AcGly-Lys + O2 + H2O -> ? + L-lysine + H2O2; deoxy-D-fructosyl-AcPhe-Lys + O2 + H2O -> ? + L-lysine + H2O2; deoxy-D-fructosyl-Lys-Phe + O2 + H2O -> ? + L-lysine + H2O2; deoxy-D-fructosyl-Lys-Ser + O2 + H2O -> ? + L-lysine + H2O2; Nepsilon-(1-deoxy-D-fructos-1-yl)-L-lysine + O2 + H2O -> ? + L-lysine + H2O2
KM: 1.5 mM for deoxy-D-fructosyl-AcPhe-Lys (pH 7.4, 37°C); 1.7 mM for deoxy-D-fructosyl-AcGly-Lys (pH 7.4, 37°C); 4.2 mM for Nepsilon-(1-deoxy-D-fructos-1-yl)-L-lysine (pH 7.4, 37°C); 8.6 mM for deoxy-D-fructosyl-Lys-Phe (pH 7.4, 37°C); 10.3 mM for deoxy-D-fructosyl-Lys-Ser (pH 7.4, 37°C)
kcat: 0.3 s-1 for deoxy-D-fructosyl-Lys-Ser (pH 7.4, 37°C); 0.5 s-1 for deoxy-D-fructosyl-Lys-Phe (pH 7.4, 37°C); 1.1 s-1 for Nepsilon-(1-deoxy-D-fructos-1-yl)-L-lysine (pH 7.4, 37°C); 1.4 s-1 for deoxy-D-fructosyl-AcGly-Lys (pH 7.4, 37°C); 1.8 s-1 for deoxy-D-fructosyl-AcPhe-Lys (pH 7.4, 37°C)
Subunits: x * 53000, SDS-PAGE, recombinant isoform amadoriase I
Cloning: expression of isoform amadoriase I in Escherichai coli
Application: synthesis (addition of amadoriase I during peptide glycation reaction reduces the formation of Amadori products up to 80%. The effect is more evident for hydrophobic peptides. In protein-glucose systems, the effect is dependent on the molecular weight and steric hindrance being negligible for BSA and at a maximum for insulin)

Takahashi, M.; Pischetsrieder, M.; Monnier, V.M. Molecular cloning and expression of amadoriase isoenzyme (fructosyl amine oxygen oxidoreductase, EC 1.5.3) from Aspergillus fumigatus (1997), J. Biol. Chem., 272, 12505-12507 .
Organisms: Aspergillus fumigatus
Protein: O42629
Subunits: x * 48798, calculated from sequence
Cloning: expression in Escherichia coli
Names used: fructosyl amine:oxygen oxidoreductase

Fujiwara, M.; Sumitani, J.; Koga, S.; Yoshioka, I.; Kouzuma, T.; Imamura, S.; Kawaguchi, T.; Arai, M. Alteration of substrate specificity of fructosyl-amino acid oxidase from Ulocladium sp. JS-103 (2006), J. Biosci. Bioeng., 102, 241-243 .
Organisms: Ulocladium sp. JS-103
Substrates and products: fructosyl L-valine + O2 + H2O -> glucosone + L-valine + H2O2; Nepsilon-fructosyl-Nalpha-benzyloxycarbonyl-L-lysine + O2 + H2O -> glucosone + N-alpha-benzyloxycarbonyl-L-valine + H2O2
KM: 0.76 mM for fructosyl L-valine (mutant R94W, pH 8.0, temperature not specified in the publication); 1.01 mM for fructosyl L-valine (wild-type, pH 7.5, temperature not specified in the publication); 1.32 mM for fructosyl L-valine (mutant R94F, pH 8.0, temperature not specified in the publication); 2.33 mM for fructosyl L-valine (mutant R94L, pH 8.0, temperature not specified in the publication); 3.63 mM for Nepsilon-fructosyl-Nalpha-benzyloxycarbonyl-L-lysine (wild-type, pH 7.5, temperature not specified in the publication); 7.2 mM for Nepsilon-fructosyl-Nalpha-benzyloxycarbonyl-L-lysine (mutant R94L, pH 8.0, temperature not specified in the publication); 13.4 mM for Nepsilon-fructosyl-Nalpha-benzyloxycarbonyl-L-lysine (mutant R94W, pH 8.0, temperature not specified in the publication); 29 mM for Nepsilon-fructosyl-Nalpha-benzyloxycarbonyl-L-lysine (mutant R94F, pH 8.0, temperature not specified in the publication)
kcat: 2.48 s-1 for Nepsilon-fructosyl-Nalpha-benzyloxycarbonyl-L-lysine (mutant R94W, pH 8.0, temperature not specified in the publication); 6.6 s-1 for Nepsilon-fructosyl-Nalpha-benzyloxycarbonyl-L-lysine (mutant R94F, pH 8.0, temperature not specified in the publication); 8.54 s-1 for Nepsilon-fructosyl-Nalpha-benzyloxycarbonyl-L-lysine (mutant R94L, pH 8.0, temperature not specified in the publication); 18.4 s-1 for fructosyl L-valine (mutant R94W, pH 8.0, temperature not specified in the publication); 27.5 s-1 for Nepsilon-fructosyl-Nalpha-benzyloxycarbonyl-L-lysine (wild-type, pH 7.5, temperature not specified in the publication); 31.9 s-1 for fructosyl L-valine (mutant R94F, pH 8.0, temperature not specified in the publication); 57.7 s-1 for fructosyl L-valine (mutant R94L, pH 8.0, temperature not specified in the publication); 69.8 s-1 for fructosyl L-valine (wild-type, pH 7.5, temperature not specified in the publication)
kcat/KM: 0.19 mM-1 s-1 for Nepsilon-fructosyl-Nalpha-benzyloxycarbonyl-L-lysine (mutant R94W, pH 8.0, temperature not specified in the publication); 0.23 mM-1 s-1 for Nepsilon-fructosyl-Nalpha-benzyloxycarbonyl-L-lysine (mutant R94F, pH 8.0, temperature not specified in the publication); 1.19 mM-1 s-1 for Nepsilon-fructosyl-Nalpha-benzyloxycarbonyl-L-lysine (mutant R94L, pH 8.0, temperature not specified in the publication); 7.58 mM-1 s-1 for Nepsilon-fructosyl-Nalpha-benzyloxycarbonyl-L-lysine (wild-type, pH 7.5, temperature not specified in the publication); 24.1 mM-1 s-1 for fructosyl L-valine (mutant R94F, pH 8.0, temperature not specified in the publication); 24.1 mM-1 s-1 for fructosyl L-valine (mutant R94W, pH 8.0, temperature not specified in the publication); 24.7 mM-1 s-1 for fructosyl L-valine (mutant R94L, pH 8.0, temperature not specified in the publication); 68.9 mM-1 s-1 for fructosyl L-valine (wild-type, pH 7.5, temperature not specified in the publication)
Variants: R94F (mutation enhances substrate specificity toward fructosyl valine); R94L (mutation enhances substrate specificity toward fructosyl valine); R94W (specificity of mutant enzyme toward fructosyl valine is 14fold that of the wild-type enzyme)
pH optimum: 7.5 (wild-type); 8 (mutants R94W, R94F, R94L)
Temperature optimum: 37 °C (wild-type); 40 °C (mutants R94W, R94F, R94L)
Thermal stability: 45 °C (1 h, 24% residual activity for wild-type, 80% for mutants R94W, R94F, R94L)

Ferri, S.; Miura, S.; Sakaguchi, A.; Ishimura, F.; Tsugawa, W.; Sode, K. Cloning and expression of fructosyl-amine oxidase from marine yeast Pichia species N1-1 (2004), Mar. Biotechnol., 6, 625-632 .
Organisms: Pichia sp. N1-1
Protein: FAOD (Q3L8U0)
Substrates and products: fructosyl glycine + O2 + H2O -> glucosone + glycine + H2O2; fructosyl L-alanine + O2 + H2O -> glucosone + L-alanine + H2O2; fructosyl L-leucine + O2 + H2O -> glucosone + L-leucine + H2O2; fructosyl L-phenylalanine + O2 + H2O -> glucosone + L-phenylalanine + H2O2; fructosyl L-valine + O2 + H2O -> glucosone + L-valine + H2O2; Nepsilon-fructosyl L-lysine + O2 + H2O -> glucosone + L-lysine + H2O2
Cofactors: FAD (FAD is covalnetly attached. Sequence contains the FAD-binding consensus sequence GXGXXG)
KM: 5.9 mM for fructosyl L-valine (pH 7.0, 23°C)
Localisation: soluble
Subunits: x * 48697, calculated from sequence
Cloning: expression in Escherichia coli
Names used: FAOD

Miura, S.; Ferri, S.; Tsugawa, W.; Kim, S.; Sode, K. Development of fructosyl amine oxidase specific to fructosyl valine by site-directed mutagenesis (2008), Protein Eng. Des. Sel., 21, 233-239 .
Organisms: Pichia sp. N1-1
Protein: FAOD (Q3L8U0)
Substrates and products: fructosyl L-valine + O2 + H2O -> glucosone + L-valine + H2O2 (poor substrate of isoform amadoriases I); Nepsilon-fructosyl-L-lysine + O2 + H2O -> glucosone + L-lysine + H2O2 (poor substrate of isoform amadoriases I)
KM: 0.89 mM for fructosyl L-valine (mutant N354H, pH 7, 25°C); 3 mM for fructosyl L-valine (mutant N354A, pH 7, 25°C); 3.9 mM for fructosyl L-valine (mutant N354K, pH 7, 25°C); 5.6 mM for fructosyl L-valine (wild-type, pH 7, 25°C); 9.8 mM for Nepsilon-fructosyl-L-lysine (wild-type, pH 7, 25°C); 10 mM for fructosyl L-valine (mutant N354V, pH 7, 25°C); 63 mM for Nepsilon-fructosyl-L-lysine (mutant N354A, pH 7, 25°C)
Variants: N354A (mutation leads to an increase in the activity ratio fructosyl L-valine/Nepsilon-fructosyl-L-lysine); N354H (mutation leads to an increase in the activity ratio fructosyl L-valine/Nepsilon-fructosyl-L-lysine); N354K (mutation leads to an increase in the activity ratio fructosyl L-valine/Nepsilon-fructosyl-L-lysine); N354V (mutation leads to an increase in the activity ratio fructosyl L-valine/Nepsilon-fructosyl-L-lysine)
Crystal structure: homology modeling and docking of substrates fructosyl L-valine and Nepsilon-fructosyl-L-lysine. Residue Asn354 interacts closely with Nepsilon-fructosyl-L-lysine, but not with fructosyl L-valine

Rigoldi, F.; Gautieri, A.; Dalle Vedove, A.; Lucarelli, A.; Vesentini, S.; Parisini, E. Crystal structure of the deglycating enzyme amadoriase I in its free form and substrate-bound complex (2016), Proteins, 84, 744-758 .
Organisms: Aspergillus fumigatus
Protein: O42629 (isoform amadoriase I)
Crystal structure: structures of the free and the substrate-bound form of amadoriase I and comparison with isoform amadoriase II. While in Amadoriase II the loop 59-70 (amadoriase I numbering) is directed toward the core of the protein, in amadoriase I the loop is projected outward and is exposed to the solvent, contributing to the formation of a larger catalytic cavity
Names used: amadoriase I